A lipid-related gene of Homo sapiens (LIPID MAPS Proteome Database).

EC Number: 4.1.2.27
Biophysicochemical Properties: Kinetic parameters: KM=5.2 uM for sphingosine 1-phosphate ;
Catalytic Activity: Sphinganine 1-phosphate = phosphoethanolamine + palmitaldehyde. {ECO
Cofactor: Name=pyridoxal 5'-phosphate; Xref=ChEBI
Function: Cleaves phosphorylated sphingoid bases (PSBs), such as sphingosine-1-phosphate, into fatty aldehydes and phosphoethanolamine. Elevates stress-induced ceramide production and apoptosis. {ECO
Pathway: Lipid metabolism; sphingolipid metabolism.
Similarity: Belongs to the group II decarboxylase family. Sphingosine-1-phosphate lyase subfamily.
Subcellular Location: Endoplasmic reticulum membrane; Single-pass type III membrane protein.
Subunit: Homodimer.
Tissue Specificity: Found in liver and kidney.
KEGG pathways: Sphingolipid metabolism
Reactome pathways: Sphingolipid de novo biosynthesis
GO function: carboxy-lyase activity (IEA); pyridoxal phosphate binding (IEA); sphinganine-1-phosphate aldolase activity (IDA)
GO process: Leydig cell differentiation (IEA); androgen metabolic process (IEA); apoptotic signaling pathway (IDA); ceramide metabolic process (IDA); estrogen metabolic process (IEA); face morphogenesis (IEA); fatty acid metabolic process (IDA); fibroblast migration (IEA); hemopoiesis (IEA); kidney development (IEA); luteinization (IEA); palate development (IEA); platelet-derived growth factor receptor signaling pathway (IEA); post-embryonic development (IEA); regulation of multicellular organism growth (IEA); skeletal system morphogenesis (IEA); small molecule metabolic process (TAS); spermatogenesis (IEA); sphingolipid biosynthetic process (TAS); sphingolipid catabolic process (IDA); sphingolipid metabolic process (TAS); vasculogenesis (IEA)
GO component: endoplasmic reticulum (IDA); endoplasmic reticulum membrane (TAS); integral component of endoplasmic reticulum membrane (NAS)
Domains: Pyridoxal phosphate-dependent decarboxylase; Pyridoxal phosphate-dependent transferase; Pyridoxal phosphate-dependent transferase, major region, subdomain 1

Name of this entry: SGPL1, sphingosine-1-phosphate lyase 1 (Homo sapiens).